Organism: Elusimicrobium minutum (strain Pei191)

Sub-pathway: L-tryptophan from chorismate
Step 5 of 5: Tryptophan synthase beta chain, gene trpB (Emin_0551), UniProt B2KCI5, EC 4.2.1.20
  (1S,2R)-1-C-(indol-3-yl)glycerol 3-phosphate + L-serine = D-glyceraldehyde 3-phosphate + L-tryptophan + H2O [RHEA:10532]
  Cofactors: pyridoxal 5'-phosphate
  Function: The beta subunit is responsible for the synthesis of L-tryptophan from indole and L-serine.
  Evidence for the pathway: by sequence model

Pathway: L-tryptophan biosynthesis (amino-acid biosynthesis) in Elusimicrobium minutum (strain Pei191).
